Curated chemical-gene interactions, Comparative Toxicogenomics Database
Organism: Homo sapiens

The compound results in decreased activity of protein:
- KCNH2 (PMID 28551711)

Compound: Dexetimide (MeSH D003909)
